Pathway: L-arginine biosynthesis
Organism: Rhodococcoides fascians (Rhodococcus fascians)

Class: Amino-acid biosynthesis

Sub-pathway: L-arginine from L-ornithine and carbamoyl phosphate
Step 2 of 3: Argininosuccinate synthase, gene argG, UniProt Q93JQ8, EC 6.3.4.5
  L-citrulline + L-aspartate + ATP = 2-(N(omega)-L-arginino)succinate + AMP + diphosphate + H(+) [RHEA:10932]
  Location: Cytoplasm
  Evidence for the pathway: by sequence model
Step 3 of 3: Argininosuccinate lyase, gene argH, UniProt Q93JQ9, EC 4.3.2.1
  2-(N(omega)-L-arginino)succinate = fumarate + L-arginine [RHEA:24020]
  Location: Cytoplasm
  Evidence for the pathway: by sequence model

Sub-pathway: L-ornithine and N-acetyl-L-glutamate from L-glutamate and N(2)-acetyl-L-ornithine (cyclic)
Step 1 of 1: Arginine biosynthesis bifunctional protein ArgJ, gene argJ, UniProt P96426, EC 2.3.1.35, 2.3.1.1
  N(2)-acetyl-L-ornithine + L-glutamate = N-acetyl-L-glutamate + L-ornithine [RHEA:15349]
  L-glutamate + acetyl-CoA = N-acetyl-L-glutamate + CoA + H(+) [RHEA:24292]
  Location: Cytoplasm
  Evidence for the pathway: by sequence model

Sub-pathway: N(2)-acetyl-L-ornithine from L-glutamate
Step 1 of 4: Arginine biosynthesis bifunctional protein ArgJ, gene argJ, UniProt P96426, EC 2.3.1.35, 2.3.1.1
  N(2)-acetyl-L-ornithine + L-glutamate = N-acetyl-L-glutamate + L-ornithine [RHEA:15349]
  L-glutamate + acetyl-CoA = N-acetyl-L-glutamate + CoA + H(+) [RHEA:24292]
  Location: Cytoplasm
  Evidence for the pathway: by sequence model
